arsenic triglutathione (cpd39647) in ModelSEED biochemistry

formula C30H45AsN9O18S3, charge -3; SMILES [NH3+][C@@H](CCC(=O)N[C@@H](CS[As](SC[C@H](NC(=O)CC[C@H]([NH3+])C(=O)[O-])C(=O)NCC(=O)[O-])SC[C@H](NC(=O)CC[C@H]([NH3+])C(=O)[O-])C(=O)NCC(=O)[O-])C(=O)NCC(=O)[O-])C(=O)[O-]; InChIKey UXNWJLSRLNSHSI-QQCJEOGWSA-K

Synonyms: ATGIII; As(SG)3

MetaCyc CPD-22658; ChEBI 183640

Formed in:
- 3 GSH + H+ + Arsenite => 3 H2O + arsenic triglutathione (rxn56712)
- H2O [inside] + ATP [inside] + arsenic triglutathione [inside] => ADP [inside] + Phosphate [inside] + H+ [inside] + arsenic triglutathione [outside] (rxn58469)
Consumed in:
- 3 S-Adenosyl-L-methionine + 3 thioredoxin-dithiol + arsenic triglutathione <=> 3 S-Adenosyl-homocysteine + 3 GSH + 3 H+ + 3 trdox + trimethylarsine (rxn56713)
- 2 H2O + S-Adenosyl-L-methionine + thioredoxin-dithiol + arsenic triglutathione <=> S-Adenosyl-homocysteine + 3 GSH + H+ + Methylarsonite + trdox (rxn56719)
- arsenic triglutathione + an [arsenite methyltransferase] <=> 3 GSH + 3 H+ + an arsenite-[arsenite methyltransferase] (rxn57833)
- arsenic triglutathione + an [ArsD arsenite metallochaperone] <=> 3 GSH (rxn58005)
- 3 S-Adenosyl-L-methionine + 3 Red-Thioredoxin + arsenic triglutathione <=> 3 S-Adenosyl-homocysteine + 3 GSH + 3 H+ + 3 Ox-Thioredoxin + trimethylarsine (rxn58276)
- 2 H2O + S-Adenosyl-L-methionine + Red-Thioredoxin + arsenic triglutathione <=> S-Adenosyl-homocysteine + 3 GSH + H+ + Methylarsonite + Ox-Thioredoxin (rxn58292)
- H2O + 2 S-Adenosyl-L-methionine + 2 Red-Thioredoxin + arsenic triglutathione <=> 2 S-Adenosyl-homocysteine + 3 GSH + 2 H+ + DMAIII + 2 Ox-Thioredoxin (rxn58444)